Organism: Saccharomyces cerevisiae S288C
Source: YMDB

Proteins
N-acetylglucosaminyl-phosphatidylinositol de-N-acetylase (GPI12, YMR281W, P23797); Phosphatidylinositol N-acetylglucosaminyltransferase subunit GPI19 (GPI19, YDR437W, Q04082); Phosphatidylinositol N-acetylglucosaminyltransferase subunit GPI1 (GPI1, YGR216C, P53306); Phosphatidylinositol N-acetylglucosaminyltransferase GPI3 subunit (SPT14, YPL175W, P32363); Phosphatidylinositol N-acetylglucosaminyltransferase GPI2 subunit (GPI2, YPL076W, P46961); Phosphatidylinositol N-acetylglucosaminyltransferase subunit GPI15 (GPI15, YNL038W, P53961)

Metabolites
1-Phosphatidyl-D-myo-inositol; Palmityl-CoA; palmitoyl-CoA; decanoyl-CoA; PE(14:0/16:1(9Z)); PE(14:1(9Z)/16:0); PE(16:0/16:0); PE(16:0/16:1(9Z)); PE(16:0/18:1(9Z)); PE(16:1(9Z)/16:1(9Z)); PE(16:1(9Z)/18:1(9Z)); PE(18:0/16:1(9Z)); PE(18:0/18:1(9Z)); PE(18:1(9Z)/18:1(9Z))

Pathway: Glycosylphosphatidylinositol(GPI)-anchor biosynthesis